A drug

[Properties]
Formula: C16H25NO2. C4H6O4
Exact mass: 381.2151
Mol weight: 381.46

[Efficacy]
Antidepressant, Serotonin-noradrenaline reuptake inhibitor (SNRI)

[Diseases]
Major depressive disorder

[Targets]
SLC6A4 (HTT)
SLC6A2 (NAT1)

[Pathways of the targets]
Synaptic vesicle cycle (hsa04721)
Serotonergic synapse (hsa04726)

[Metabolism]
Enzyme: UGT; CYP3A4

[Class]
Neuropsychiatric agent
DG01658  Serotonin and norepinephrine reuptake inhibitor (SNRI)
Metabolizing enzyme substrate
DG01633  CYP3A/CYP3A4 substrate
DG02913  CYP3A4 substrate
DG02924  UGT substrate

This drug is Desvenlafaxine succinate anhydrous.
KEGG drug D11619

[Classification]
Anatomical Therapeutic Chemical (ATC) classification > N NERVOUS SYSTEM > N06 PSYCHOANALEPTICS > N06A ANTIDEPRESSANTS > N06AX Other antidepressants > N06AX23 Desvenlafaxine
Drug groups > Neuropsychiatric agent > DG01658  Serotonin and norepinephrine reuptake inhibitor (SNRI) > DG00963  Desvenlafaxine
Drug groups > Metabolizing enzyme substrate > DG01633  CYP3A/CYP3A4 substrate > DG02913  CYP3A4 substrate > DG00963  Desvenlafaxine
Drug groups > Metabolizing enzyme substrate > DG02924  UGT substrate > DG00963  Desvenlafaxine
Target-based classification of drugs > Transporters > Solute carrier family > SLC6 > SLC6A2 (NAT1)
Target-based classification of drugs > Transporters > Solute carrier family > SLC6 > SLC6A4 (HTT)
Drug metabolizing enzymes and transporters [br08309.html] > Drug metabolizing enzymes

[Comment]
ATC code: N06AX23
Chemical structure group: DG00963
Product (DG00963): D07793<US> D02570<US>

[Cross-references]
CAS: 448904-47-0
PubChem: 405226486
